Reaction: [translation elongation factor 2] + ATP = [translation elongation factor 2]-phosphate + ADP
Not balanced or not checked.
Compounds:
- [translation elongation factor 2] (MNXM1090286; rheaG:11268)
- ATP (MNXM3; chebi:30616), C10H12N5O13P3, charge -4, SMILES NC1=NC=NC2=C1N=CN2[C@@H]1O[C@H](COP(=O)([O-])OP(=O)([O-])OP(=O)([O-])[O-])[C@@H](O)[C@H]1O
- [translation elongation factor 2]-phosphate (MNXM1090287; rheaG:11269)
- ADP (MNXM40333; chebi:456216), C10H12N5O10P2, charge -3, SMILES NC1=NC=NC2=C1N=CN2[C@@H]1O[C@H](COP(=O)([O-])OP(=O)([O-])[O-])[C@@H](O)[C@H]1O

The same reaction in each source database:
- Rhea: [translation elongation factor 2] + ATP = [translation elongation factor 2]-phosphate + ADP + H(+)

Names: [elongation factor 2] kinase
EC numbers: 2.7.11.20 ([elongation factor 2] kinase)
Source identifiers: Rhea 21436
MetaNetX MNXR166144
